Target: RFPL2
Organism: Homo sapiens
Identifier: O75678
Protein name: Ret finger protein-like 2

Regulation collected from pathway and interaction resources:
BIRC6+RPS27A complex activates RFPL2 [SIGNOR; PMID 34199813]
BIRC6+UBA52 complex activates RFPL2 [SIGNOR; PMID 34199813]
BIRC6+UBB complex activates RFPL2 [SIGNOR; PMID 34199813]
BIRC6+UBC complex activates RFPL2 [SIGNOR; PMID 34199813]
RPS27A+UBE2A complex activates RFPL2 [SIGNOR; PMID 34199813]
RPS27A+UBE2B complex activates RFPL2 [SIGNOR; PMID 34199813]
RPS27A+UBE2C complex activates RFPL2 [SIGNOR; PMID 34199813]
RPS27A+UBE2D1 complex activates RFPL2 [SIGNOR; PMID 34199813]
RPS27A+UBE2D2 complex activates RFPL2 [SIGNOR; PMID 34199813]
RPS27A+UBE2D3 complex activates RFPL2 [SIGNOR; PMID 34199813]
RPS27A+UBE2D4 complex activates RFPL2 [SIGNOR; PMID 34199813]
RPS27A+UBE2E1 complex activates RFPL2 [SIGNOR; PMID 34199813]
RPS27A+UBE2E2 complex activates RFPL2 [SIGNOR; PMID 34199813]
RPS27A+UBE2E3 complex activates RFPL2 [SIGNOR; PMID 34199813]
RPS27A+UBE2G1 complex activates RFPL2 [SIGNOR; PMID 34199813]
RPS27A+UBE2G2 complex activates RFPL2 [SIGNOR; PMID 34199813]
RPS27A+UBE2H complex activates RFPL2 [SIGNOR; PMID 34199813]
RPS27A+UBE2I complex activates RFPL2 [SIGNOR; PMID 34199813]
RPS27A+UBE2J1 complex activates RFPL2 [SIGNOR; PMID 34199813]
RPS27A+UBE2J2 complex activates RFPL2 [SIGNOR; PMID 34199813]
RPS27A+UBE2K complex activates RFPL2 [SIGNOR; PMID 34199813]
RPS27A+UBE2L3 complex activates RFPL2 [SIGNOR; PMID 34199813]
RPS27A+UBE2L5 complex activates RFPL2 [SIGNOR; PMID 34199813]
RPS27A+UBE2L6 complex activates RFPL2 [SIGNOR; PMID 34199813]
RPS27A+UBE2M complex activates RFPL2 [SIGNOR; PMID 34199813]
RPS27A+UBE2N complex activates RFPL2 [SIGNOR; PMID 34199813]
RPS27A+UBE2NL complex activates RFPL2 [SIGNOR; PMID 34199813]
RPS27A+UBE2Q1 complex activates RFPL2 [SIGNOR; PMID 34199813]
RPS27A+UBE2Q2 complex activates RFPL2 [SIGNOR; PMID 34199813]
RPS27A+UBE2R2 complex activates RFPL2 [SIGNOR; PMID 34199813]
RPS27A+UBE2S complex activates RFPL2 [SIGNOR; PMID 34199813]
RPS27A+UBE2T complex activates RFPL2 [SIGNOR; PMID 34199813]
RPS27A+UBE2U complex activates RFPL2 [SIGNOR; PMID 34199813]
RPS27A+UBE2V1 complex activates RFPL2 [SIGNOR; PMID 34199813]
RPS27A+UBE2V2 complex activates RFPL2 [SIGNOR; PMID 34199813]
RPS27A+UBE2W complex activates RFPL2 [SIGNOR; PMID 34199813]
RPS27A+UBE2Z complex activates RFPL2 [SIGNOR; PMID 34199813]
UBA52+UBE2A complex activates RFPL2 [SIGNOR; PMID 34199813]
UBA52+UBE2B complex activates RFPL2 [SIGNOR; PMID 34199813]
UBA52+UBE2C complex activates RFPL2 [SIGNOR; PMID 34199813]
UBA52+UBE2D1 complex activates RFPL2 [SIGNOR; PMID 34199813]
UBA52+UBE2D2 complex activates RFPL2 [SIGNOR; PMID 34199813]
UBA52+UBE2D3 complex activates RFPL2 [SIGNOR; PMID 34199813]
UBA52+UBE2D4 complex activates RFPL2 [SIGNOR; PMID 34199813]
UBA52+UBE2E1 complex activates RFPL2 [SIGNOR; PMID 34199813]
UBA52+UBE2E2 complex activates RFPL2 [SIGNOR; PMID 34199813]
UBA52+UBE2E3 complex activates RFPL2 [SIGNOR; PMID 34199813]
UBA52+UBE2G1 complex activates RFPL2 [SIGNOR; PMID 34199813]
UBA52+UBE2G2 complex activates RFPL2 [SIGNOR; PMID 34199813]
UBA52+UBE2H complex activates RFPL2 [SIGNOR; PMID 34199813]
UBA52+UBE2I complex activates RFPL2 [SIGNOR; PMID 34199813]
UBA52+UBE2J1 complex activates RFPL2 [SIGNOR; PMID 34199813]
UBA52+UBE2J2 complex activates RFPL2 [SIGNOR; PMID 34199813]
UBA52+UBE2K complex activates RFPL2 [SIGNOR; PMID 34199813]
UBA52+UBE2L3 complex activates RFPL2 [SIGNOR; PMID 34199813]
UBA52+UBE2L5 complex activates RFPL2 [SIGNOR; PMID 34199813]
UBA52+UBE2L6 complex activates RFPL2 [SIGNOR; PMID 34199813]
UBA52+UBE2M complex activates RFPL2 [SIGNOR; PMID 34199813]
UBA52+UBE2N complex activates RFPL2 [SIGNOR; PMID 34199813]
UBA52+UBE2NL complex activates RFPL2 [SIGNOR; PMID 34199813]
UBA52+UBE2Q1 complex activates RFPL2 [SIGNOR; PMID 34199813]
UBA52+UBE2Q2 complex activates RFPL2 [SIGNOR; PMID 34199813]
UBA52+UBE2R2 complex activates RFPL2 [SIGNOR; PMID 34199813]
UBA52+UBE2S complex activates RFPL2 [SIGNOR; PMID 34199813]
UBA52+UBE2T complex activates RFPL2 [SIGNOR; PMID 34199813]
UBA52+UBE2U complex activates RFPL2 [SIGNOR; PMID 34199813]
UBA52+UBE2V1 complex activates RFPL2 [SIGNOR; PMID 34199813]
UBA52+UBE2V2 complex activates RFPL2 [SIGNOR; PMID 34199813]
UBA52+UBE2W complex activates RFPL2 [SIGNOR; PMID 34199813]
UBA52+UBE2Z complex activates RFPL2 [SIGNOR; PMID 34199813]
UBB+UBE2A complex activates RFPL2 [SIGNOR; PMID 34199813]
UBB+UBE2B complex activates RFPL2 [SIGNOR; PMID 34199813]
UBB+UBE2C complex activates RFPL2 [SIGNOR; PMID 34199813]
UBB+UBE2D1 complex activates RFPL2 [SIGNOR; PMID 34199813]
UBB+UBE2D2 complex activates RFPL2 [SIGNOR; PMID 34199813]
UBB+UBE2D3 complex activates RFPL2 [SIGNOR; PMID 34199813]
UBB+UBE2D4 complex activates RFPL2 [SIGNOR; PMID 34199813]
UBB+UBE2E1 complex activates RFPL2 [SIGNOR; PMID 34199813]
UBB+UBE2E2 complex activates RFPL2 [SIGNOR; PMID 34199813]
UBB+UBE2E3 complex activates RFPL2 [SIGNOR; PMID 34199813]
UBB+UBE2G1 complex activates RFPL2 [SIGNOR; PMID 34199813]
UBB+UBE2G2 complex activates RFPL2 [SIGNOR; PMID 34199813]
UBB+UBE2H complex activates RFPL2 [SIGNOR; PMID 34199813]
UBB+UBE2I complex activates RFPL2 [SIGNOR; PMID 34199813]
UBB+UBE2J1 complex activates RFPL2 [SIGNOR; PMID 34199813]
UBB+UBE2J2 complex activates RFPL2 [SIGNOR; PMID 34199813]
UBB+UBE2K complex activates RFPL2 [SIGNOR; PMID 34199813]
UBB+UBE2L3 complex activates RFPL2 [SIGNOR; PMID 34199813]
UBB+UBE2L5 complex activates RFPL2 [SIGNOR; PMID 34199813]
UBB+UBE2L6 complex activates RFPL2 [SIGNOR; PMID 34199813]
UBB+UBE2M complex activates RFPL2 [SIGNOR; PMID 34199813]
UBB+UBE2N complex activates RFPL2 [SIGNOR; PMID 34199813]
UBB+UBE2NL complex activates RFPL2 [SIGNOR; PMID 34199813]
UBB+UBE2Q1 complex activates RFPL2 [SIGNOR; PMID 34199813]
UBB+UBE2Q2 complex activates RFPL2 [SIGNOR; PMID 34199813]
UBB+UBE2R2 complex activates RFPL2 [SIGNOR; PMID 34199813]
UBB+UBE2S complex activates RFPL2 [SIGNOR; PMID 34199813]
UBB+UBE2T complex activates RFPL2 [SIGNOR; PMID 34199813]
UBB+UBE2U complex activates RFPL2 [SIGNOR; PMID 34199813]
UBB+UBE2V1 complex activates RFPL2 [SIGNOR; PMID 34199813]
UBB+UBE2V2 complex activates RFPL2 [SIGNOR; PMID 34199813]
UBB+UBE2W complex activates RFPL2 [SIGNOR; PMID 34199813]
UBB+UBE2Z complex activates RFPL2 [SIGNOR; PMID 34199813]
UBC+UBE2A complex activates RFPL2 [SIGNOR; PMID 34199813]
UBC+UBE2B complex activates RFPL2 [SIGNOR; PMID 34199813]
UBC+UBE2C complex activates RFPL2 [SIGNOR; PMID 34199813]
UBC+UBE2D1 complex activates RFPL2 [SIGNOR; PMID 34199813]
UBC+UBE2D2 complex activates RFPL2 [SIGNOR; PMID 34199813]
UBC+UBE2D3 complex activates RFPL2 [SIGNOR; PMID 34199813]
UBC+UBE2D4 complex activates RFPL2 [SIGNOR; PMID 34199813]
UBC+UBE2E1 complex activates RFPL2 [SIGNOR; PMID 34199813]
UBC+UBE2E2 complex activates RFPL2 [SIGNOR; PMID 34199813]
UBC+UBE2E3 complex activates RFPL2 [SIGNOR; PMID 34199813]
UBC+UBE2G1 complex activates RFPL2 [SIGNOR; PMID 34199813]
UBC+UBE2G2 complex activates RFPL2 [SIGNOR; PMID 34199813]
UBC+UBE2H complex activates RFPL2 [SIGNOR; PMID 34199813]
UBC+UBE2I complex activates RFPL2 [SIGNOR; PMID 34199813]
UBC+UBE2J1 complex activates RFPL2 [SIGNOR; PMID 34199813]
UBC+UBE2J2 complex activates RFPL2 [SIGNOR; PMID 34199813]
UBC+UBE2K complex activates RFPL2 [SIGNOR; PMID 34199813]
UBC+UBE2L3 complex activates RFPL2 [SIGNOR; PMID 34199813]
UBC+UBE2L5 complex activates RFPL2 [SIGNOR; PMID 34199813]
UBC+UBE2L6 complex activates RFPL2 [SIGNOR; PMID 34199813]
UBC+UBE2M complex activates RFPL2 [SIGNOR; PMID 34199813]
UBC+UBE2N complex activates RFPL2 [SIGNOR; PMID 34199813]
UBC+UBE2NL complex activates RFPL2 [SIGNOR; PMID 34199813]
UBC+UBE2Q1 complex activates RFPL2 [SIGNOR; PMID 34199813]
UBC+UBE2Q2 complex activates RFPL2 [SIGNOR; PMID 34199813]
UBC+UBE2R2 complex activates RFPL2 [SIGNOR; PMID 34199813]
UBC+UBE2S complex activates RFPL2 [SIGNOR; PMID 34199813]
UBC+UBE2T complex activates RFPL2 [SIGNOR; PMID 34199813]
UBC+UBE2U complex activates RFPL2 [SIGNOR; PMID 34199813]
UBC+UBE2V1 complex activates RFPL2 [SIGNOR; PMID 34199813]
UBC+UBE2V2 complex activates RFPL2 [SIGNOR; PMID 34199813]
UBC+UBE2W complex activates RFPL2 [SIGNOR; PMID 34199813]
UBC+UBE2Z complex activates RFPL2 [SIGNOR; PMID 34199813]

Intercellular roles and location: intracellular